Predicted human protein complexes, hu.MAP 2.0, confidence level 5 of 5 (1 is the highest)

Complex 02693: CABIN1, DHX29, CDX1
Complex 02694: RPUSD4, CALR3, DDX28, WDR55, UBR5, DDX4
Complex 02696: SH3GLB1, EIF4B, MAP4
Complex 02698: MAPKAPK5, ZNF468, FBXL5, MAPK6, ZNF28, ZNF7
Complex 02702: ACRBP, ATL2, ATL3
Complex 02705: F8A1;F8A2;F8A3, SNX21, RAB30, HTT
Complex 02706: THNSL1, UBE2G2, FXYD1, AARS1, NDRG1, UTP11, CTSZ
Complex 02710: LRPPRC, CTNND1, SLIRP, CDH1
Complex 02712: ATAD5, RAD17, DSCC1, CHTF8, RFC3, RFC2, RFC4, RFC5
Complex 02713: GIGYF1, EIF4E2
Complex 02715: TMEM30A, SARAF, TLCD2, TMX4, LSR, MR1
Complex 02716: KIRREL2, ARL14EP, ATF7IP, SETDB1, MCUB, VHL, OXT
Complex 02726: RUSC2, WEE1
Complex 02727: TMEM258, SAYSD1, STEAP2, TMUB2, DPEP1, VMP1, SUN1, TBL2
Complex 02729: ACOT12, ACOT11, ZBTB8A, PNMA5, TLR5
Complex 02730: BCORL1, PCGF3, KDM2B, AUTS2, PCGF1, MORC4, PCGF5, RING1, RNF2, YAF2, BMI1, FBRS, RYBP, BCOR
Complex 02734: ARHGAP26, ARHGAP42, ARHGAP10, SEC14L1, MICAL1, C2CD2, OPHN1, JPH1
Complex 02735: GNB5, GNB2, RGS6, PDCL
Complex 02736: CCDC127, CARD19, MTX3, MTX2
Complex 02737: HSPB7, FLNC, DPH5
Complex 02740: TOR1AIP1, CHCHD4, AIFM1, APOOL
Complex 02744: ANKRD50, PITRM1, DDX41, CLVS2
Complex 02749: PPP1R12B, CDC37L1, EEF2K, FKBP6
Complex 02750: MTFR1L, ANKLE2, UQCC6, GHITM, SARM1
Complex 02751: NECTIN3, NECTIN1, NPTX1, MAK
Complex 02752: SMURF2, SSMEM1, SMURF1, SMAD5, MARS2, SMAD1
Complex 02754: TMEM171, CHPT1, TPCN1, DAGLB
Complex 02760: UGT3A2, CRIPT, ACAT1
Complex 02763: SMARCC2, SMARCA2, SMARCD3, SMARCB1, PHACTR2, TBL1XR1, SMARCD2, SMARCE1, SMARCC1, PLA2G4B, SMARCD1, SMARCA4, ACTL6A, SS18L1, HNRNPC, BICRAL, ARID1A, ARID1B, SPIRE2, ACTL6B, SPIRE1, PBRM1, DRAP1, ARID2, BCL7B, BCL7C, PHF10, MRTFA, BICRA, POTEJ, CPSF2, BCL7A, NCOR1, DPF3, BRD9, SS18, BRD7, DPF1, DPF2, CHD7
Complex 02764: GPR35, POTEE, KTI12, ITIH3, CST7, CPA5, PMM1
Complex 02765: NT5DC1, PITPNB, LTA4H, TRAP1, HINT1, PGP, VCL
Complex 02767: SCGB1D1, CLSTN1, SEMA4G, LIFR
Complex 02770: APPBP2, COPS7B, DST
Complex 02771: AXIN1, EFL1
Complex 02772: CLEC11A, DOLPP1, DUSP14, LRRC15, DSG4, PKP3
Complex 02775: EHD4, RBSN, EHD3, GALE
Complex 02776: SMARCAL1, ARMC6, SCO2
Complex 02778: SUPT20H, SUPT3H, TADA2B, SUPT7L, TADA1, TAF5L, TAF12, TAF6L, TADA3
Complex 02779: TMEM108, POU2F2, RRN3
Complex 02782: KLHDC10, HSD17B4, IKZF2, IKZF3, IKZF4, IKZF1